Candidate Homo sapiens genes, from OCR of the figure and alias matching: FGF21, BNIP3, PINK1
Candidate Mus musculus genes, from OCR of the figure and alias matching: Fgf21, Bnip3, Pink1

Caption: Schematic Representation of the Coordinated Regulation of the Mammalian Target of Rapamycin and Mitophagy in Muscle Protein Synthesis and Degradation. In the presence of growth factors (e.g., insulin, insulin-like growth factor 1, growth hormone), the phosphoinositide 3-kinases-protein kinase B (PI3K) is activated and triggers muscle protein synthesis via the mammalian target of rapamycin complex 1 (mTORC1). The latter complex is also positively modulated by amino acid availability. Conversely, downregulation of PI3K signaling induces translocation of Forkhead box O (FoxO) into the nucleus, where it regulates the transcription of the ubiquitin-ligases muscle ring finger 1 (MuRF1) and muscle atrophy F-box (MAFbx) genes. The activation of this signaling pathway induces degradation of sarcomere components and ignites a muscle pro-atrophy response. The same degradative molecular program is also triggered by fibroblast growth factor 21 (FGF21) in the setting of mitochondrial dysfunction and oxidative stress. In this case, the release of FGF21 stimulates the expression of the mitophagy-related protein B-cell lymphoma 2 interacting protein 3, paralleled by recruitment of the phosphatase and tensin homolog-induced kinase 1 (PINK1) through the translocases of the inner and the outer membranes and its activation at the site of depolarized mitochondria. This event promotes the sequestration of the E3 ubiquitin ligase Parkin at the outer mitochondrial membrane and guides the clearance of dysfunctional organelles. Finally, depolarized mitochondria are coated and prepared for disposal by the ubiquitin-binding adaptor protein p62/sequestosome-1 and the recruitment of the microtubule-associated proteins 1A/1B light chain 3B (LC3). This enables the transfer of mitochondria to lysosomes. FoxO-dependent atrophy is also pursued when severely damaged and bioenergetically incompetent mitochondria are not efficiently removed and, thus, the AMP/ATP ratio increases, which engages 5′ AMP-activated protein kinase (AMPK). Abbreviations: AA, amino acid; AMP, adenosine monophosphate; ATP, adenosine triphosphate; GF, growth factor; TIM23, translocase of the inner membrane 23; TOM, translocase of the outer membrane. Created with BioRender.com, accessed on 26 August 2022.
Paper: Mammalian Target of Rapamycin (mTOR) Signaling at the Crossroad of Muscle Fiber Fate in Sarcopenia. Giuseppe Sirago, et al. Int J Mol Sci. 2022 Nov;23(22):13823. PMC9696247, F1
Pathway figure: Mammalian Target of Rapamycin (mTOR) Signaling at the Crossroad of Muscle Fiber Fate in Sarcopenia
